Disease: Yersiniosis
KEGG disease H00298
Category: Bacterial infectious disease

Yersiniosis (non-plague) is an infectious disease caused by two species, Yersinia enterocolitica and Y. pseudotuberculosis, which is zoonotic, capable of being transmitted from infected animals to man. Routes of transmission include fecal-oral spread via ingestion of contaminated food as the most common route and consumption of contaminated water supplies. Yersiniosis occurs more commonly in regions with temperate rather than tropical or subtropical climates.

Pathogens
* Yersinia pseudotuberculosis
* Yersinia enterocolitica
* superantigen

Networks
* Yersinia (nt06183)
* TLR signaling (nt06517)
* NLR signaling (nt06521)
* TCR/BCR signaling (nt06537)

Disease pathway maps
* Yersinia infection (hsa05135)

Classification
* Human diseases in ICD-11 classification > 01 Certain infectious or parasitic diseases > Gastroenteritis or colitis of infectious origin > Bacterial intestinal infections > 1A05  Intestinal infections due to Yersinia enterocolitica
* Human diseases in ICD-11 classification > 01 Certain infectious or parasitic diseases > Certain zoonotic bacterial diseases > 1B9A  Extraintestinal yersiniosis
* Pathway-based classification of diseases > Immune system > nt06517  TLR signaling
* Pathway-based classification of diseases > Immune system > nt06521  NLR signaling
* Pathway-based classification of diseases > Immune system > nt06537  TCR/BCR signaling
* Genome-based classification of infectious diseases > Bacterial infections > Infections caused by enterobacteria

Cross-references
* ICD-11: 1A05 1B9A
* MeSH: D015009

References
* Smego RA et al. Yersiniosis I: microbiological and clinicoepidemiological aspects of plague and non-plague Yersinia infections. Eur J Clin Microbiol Infect Dis 18:1-15 (1999) doi:10.1007/s100960050219
* Pujol C and Bliska JB. Turning Yersinia pathogenesis outside in: subversion of macrophage function by intracellular yersiniae. Clin Immunol 114:216-26 (2005) doi:10.1016/j.clim.2004.07.013
